Deubiquitination

Organism: Homo sapiens
Source: Reactome R-HSA-5688426; GO: protein deubiquitination (GO:0016579)

Ubiquitination, the modification of proteins by the covalent attachment of ubiquitin (Ub), is a key regulatory mechanism for many many cellular processes, including protein degradation by the 26S proteasome. Ub conjugates linked via lysine 48 (K48) target substrates to the proteasome, whereas those linked via any of the six other Ub lysines can alter the function of the modified protein without leading to degradation. Deubiquitination, the reversal of this modification, regulates the function of ubiquitin-conjugated proteins. Deubiquitinating enzymes (DUBs) catalyze the removal of Ub and regulate Ub-mediated pathways.
Given that Ub is covalently-linked to proteins destined to be degraded, it is a surprisingly long-lived protein in vivo (Haas & Bright 1987). This is due to the removal of Ub from its conjugates by DUBs prior to proteolysis. This may represent a quality control mechanism that prevents the degradation of proteins that were inappropriately tagged for degradation (Lam et al. 1997). DUBs are responsible for processing inactive Ub precursors and for keeping the 26S proteasome free of unanchored Ub chains that compete for Ub-binding sites.
DUBs can be grouped into five families based on their conserved catalytic domains (Amerik & Hochstrasser 2004). Four of these families are thiol proteases and comprise the bulk of DUBs, while the fifth family is a small group of Ub specific metalloproteases.
Thiol protease DUBs contain a Cys-His-Asp/Asn catalytic triad in which the Asp/Asn functions to polarize and orient the His, while the His serves as a general acid/base by both priming the catalytic Cys for nucleophilic attack on the (iso)peptide carbonyl carbon and by donating a proton to the lysine epsilon-amino leaving group. The nucleophilic attack of the catalytic Cys on the carbonyl carbon produces a negatively charged transition state that is stabilized by an oxyanion hole composed of hydrogen bond donors. A Cys-carbonyl acyl intermediate ensues and is then hydrolyzed by nucleophilic attack of a water molecule to liberate a protein C-terminal carboxylate and regenerate the enzyme. Ub binding often causes structural rearrangements necessary for catalysis. Many DUBs are inactivated by oxidation of the catalytic cysteine to sulphenic acid (single bond SOH) (Cotto-Rios et al. 2012, Lee et al. 2013). This can be reversed by reduction with DTT or glutathione. The sulphenic acid can be irreversibly oxidized to sulphinic acid (single bond SO2H) or sulphonic acid (single bond SO3H).
Thiol proteases are reversibly inhibited by Ub C-terminal aldehyde, forming a thio-hemiacetal between the aldehyde group and the active site thiol.
References, PMID: 15571815, 23463011, 20074029, 20418328, 22201797, 19243136, 9034192, 3025210, 23219552, 23845989, 12944365, 16325574

Part of: Post-translational protein modification
Sub-pathways:
- Ovarian tumor domain proteases
- UCH proteinases
- Josephin domain DUBs
- Metalloprotease DUBs
- Ub-specific processing proteases

Members (sub-pathways included) (269): ABRAXAS1, ABRAXAS2, ACTB, ACTL6A, ACTR5, ACTR8, ADRB2, ADRM1, APC, AR, ARRB1, ARRB2, ASXL1, ASXL2, ATXN3, ATXN3L, ATXN7, AXIN1, AXIN2, BABAM1, BABAM2, BAP1, BARD1, BECN1, BIRC2, BIRC3, BRCA1, BRCC3, CCNA1, CCNA2, CCP110, CDC20, CDC25A, CDK1, CFTR, CLSPN, CYLD, DDB2, EP300, ESR1, FKBP8, FOXK1, FOXK2, FOXO4, GATA3, H2AC1, H2AC11, H2AC12, H2AC14, H2AC18, H2AC20, H2AC21, H2AC25, H2AC4, H2AC6, H2AC7, H2BC1, H2BC11, H2BC12, H2BC13, H2BC14, H2BC15, H2BC17, H2BC18, H2BC21, H2BC26, H2BC3, H2BC4, H2BC5, H2BC9, HCFC1, HGS, HIF1A, IDE, IFIH1, IKBKG, IL33, INO80, INO80B, INO80C, INO80D, INO80E, JOSD1, JOSD2, KAT2A, KAT2B, KDM1B, KEAP1, MAP3K7, MAT2B, MAVS, MBD5, MBD6, MCRS1, MDM2, MDM4, MUL1, MYC, MYSM1, NEDD8, NFKBIA, NFRKB, NLRP3, NOD1, NOD2, OGT, OTUB1, OTUB2, OTUD3, OTUD5, OTUD7A, OTUD7B, POLB, PRKN, PSMA1, PSMA2, PSMA3, PSMA4, PSMA5, PSMA6, PSMA7, PSMB1, PSMB2, PSMB3, PSMB4, PSMB5, PSMB6, PSMB7, PSMC1, PSMC2, PSMC3, PSMC4, PSMC5, PSMC6, PSMD1, PSMD11, PSMD12, PSMD13, PSMD14, PSMD2, PSMD3, PSMD6, PSMD7, PSMD8, PTEN, PTRH2, RAD23A, RAD23B, RCE1, RHOA, RHOT1, RIGI, RIPK1, RIPK2, RNF123, RNF128, RNF135, RNF146, RPS27A, RUVBL1, SEM1, SENP8, SIAH2, SKP2, SMAD1, SMAD2, SMAD3, SMAD4, SMAD7, SMURF2, SNX3, STAM, STAM2, STAMBP, STAMBPL1, SUDS3, TAB1, TADA2B, TADA3, TAF10, TAF9B, TFPT, TGFB1, TGFBR1, TGFBR2, TNFAIP3, TNIP1, TNIP2, TNIP3, TNKS, TNKS2, TOMM20, TOMM70, TP53, TRAF2, TRAF3, TRAF6, TRIM25, TRIM4, TRRAP, UBA52, UBB, UBC, UBE2D1, UCHL1, UCHL3, UCHL5, UFD1, UIMC1, USP10, USP11, USP12, USP13, USP14, USP15, USP16, USP17L1, USP17L10, USP17L11, USP17L12, USP17L13, USP17L15, USP17L17, USP17L18, USP17L19, USP17L2, USP17L20, USP17L21, USP17L22, USP17L24, USP17L3, USP17L4, USP17L5, USP17L8, USP18, USP19, USP2, USP20, USP21, USP22, USP24, USP25, USP26, USP28, USP3, USP30, USP33, USP34, USP37, USP4, USP42, USP44, USP47, USP48, USP49, USP5, USP7, USP8, USP9X, VCP, VCPIP1, VDAC1, VDAC2, VDAC3, WDR20, WDR48, YOD1, YY1, ZRANB1